Schematic representation of the linear recruitment pathway of the divisome and a regulation model of the septal synthase subcomplex (FtsW-PBP3-PBP1b) by FtsBLQ, FtsN, and the lipoprotein LpoB
Regulation of the Peptidoglycan Polymerase Activity of PBP1b by Antagonist Actions of the Core Divisome Proteins FtsBLQ and FtsN. Adrien Boes, et al. mBio. 2019 Jan-Feb;10(1):e01912-18. PMC6325244, F8

Schematic representation of the linear recruitment pathway of the divisome and a regulation model of the septal synthase subcomplex (FtsW-PBP3-PBP1b) by FtsBLQ, FtsN, and the lipoprotein LpoB. (A) Linear recruitment pathway of the divisome with the septal peptidoglycan (sPG) synthesis core shown in a frame; protein-protein interactions are shown with arrows. (B) Topology of the synthase subcomplex and the regulatory proteins (FtsBLQ, FtsN, and LpoB) in the cell envelope. FtsBLQ subcomplex inhibits the GTase activity of PBP1b (via FtsL) and the TPase domain of PBP3 (via FtsQ). Interaction of FtsN via the essential region (EFtsN) and of LpoB with PBP1b suppresses the inhibition by FtsBLQ, activating PBP1b and probably the whole synthase subcomplex. Interaction of FtsN with FtsA and LpoB with the outer membrane allows the coordination of sPG synthesis with cytoplasmic, inner (IM), and outer membrane (OM) events. CCD, constriction control domain of FtsL.

Candidate Mus musculus genes, from OCR of the figure and alias matching: Om, tp, Ccd
